Reaction: MobA-M2 + TorD <-> Enzyme-ligand complex (SABIO-RK)

Escherichia coli: molybdenum cofactor guanylyltransferase (EC 2.7.7.77), torD (P36662), mobA (P32173), mocA (Q46810). Source: Molybdopterin dinucleotide biosynthesis in Escherichia coli: identification of amino acid residues of molybdopterin dinucleotide transferases that determine specificity for binding of guanine or cytosine nucleotides (PMID 21081498).
  - MobA-M2 + TorD => Enzyme-ligand complex